# Melphalan flufenamide (USAN/INN)
KEGG drug D11865

[Properties]
- Formula: C24H30Cl2FN3O3
- Exact mass: 497.1648
- Mol weight: 498.41

[Efficacy]
- Antineoplastic, Alkylating agent

[Targets]
- DNA

[Classification]
- Anatomical Therapeutic Chemical (ATC) classification > L ANTINEOPLASTIC AND IMMUNOMODULATING AGENTS > L01 ANTINEOPLASTIC AGENTS > L01A ALKYLATING AGENTS > L01AA Nitrogen mustard analogues > L01AA10 Melphalan flufenamide

[Comment]
- Active form of prodrug: Melphalan
- Treatment of multiple myeloma
- ATC code: L01AA10
- Chemical structure group: DG03115

[Cross-references]
- CAS: 380449-51-4
- PubChem: 433774540
